MNXR186880: reaction in the MetaNetX namespace

Reaction: Alkyl-enyl-acyl-gly-P-EtOH-amines (MNXM491192) + 2 FERRICYTOCHROME-B5 (MNXM726595) + 2 H2O (WATER) = 2 FERROCYTOCHROME-B5 (MNXM726613) + O2 (MNXM735438) + 1-Alkyl-2-acyl-glycerol-P-Etn (MNXM744248)
Not balanced or not checked.
Compounds:
- Alkyl-enyl-acyl-gly-P-EtOH-amines (MNXM491192; seedM:cpd22342), C8H14NO7P*2, charge 0, SMILES [*]/C=C/OC[C@H](COP(=O)([O-])OCC[NH3+])OC([*])=O
- FERRICYTOCHROME-B5 (MNXM726595; seedM:cpd27029), C34H30FeN4O4*, charge -1, SMILES [*][Fe-]123N4C5=CC6=C(C=C)C(C)=C(C=C7C(C)=C(CCC(=O)[O-])C(=[N+]71)[CH+]C1=C(CCC(=O)[O-])C(C)=C(C=C4C(C=C)=C5C)N12)N63
- H2O (WATER; mnx:WATER), H2O, charge 0, SMILES [H]O[H]
- FERROCYTOCHROME-B5 (MNXM726613; seedM:cpd27031), C34H30FeN4O4*, charge -2, SMILES [*][Fe-2]123N4C5=CC6=C(C=C)C(C)=C(C=C7C(C)=C(CCC(=O)[O-])C(=[N+]71)[CH+]C1=C(CCC(=O)[O-])C(C)=C(C=C4C(C=C)=C5C)N12)N63
- O2 (MNXM735438; chebi:15379), O2, charge 0, SMILES O=O
- 1-Alkyl-2-acyl-glycerol-P-Etn (MNXM744248; seedM:cpd36516), C7H14NO7P*2, charge 0, SMILES [*]COC[C@H](COP(=O)([O-])OCC[NH3+])OC([*])=O

The same reaction in each source database:
- ModelSEED rxn46449: O2 + 2 H+ + 2 FERROCYTOCHROME-B5 + 1-Alkyl-2-acyl-glycerol-P-Etn = 2 H2O + Alkyl-enyl-acyl-gly-P-EtOH-amines + 2 FERRICYTOCHROME-B5
